SynGO synapse annotation of Zdhhc8
Organism: Mus musculus
Type: Gene Ontology causal activity model
Rationale: "We then collected primary neurons from homozygous and heterozygous knockout mice that lacked the gene encoding Zdhhc8 (Zdhhc8-/- and Zdhhc8+/-), as well as their WT (Zdhhc8+/+) littermates11. We found that compared to neurons from WT mice (n = 12), the number of mushroom spines (but not other spine morphotypes or filopodia) in Zdhhc8+/- and Zdhhc8-/- neurons were reduced by 40% (n = 12, P < 0.0001) and 43(n = 12, P < 0.0001), respectively. ... In control experiments, we confirmed that the observed reduction in spine density and number of excitatory synaptic contacts is a direct effect of reduced Zdhhc8 PAT activity (see Suppl. Data, Suppl. Figs. 1b and 3).". Experimental description: Results: "We then collected primary neurons from homozygous and heterozygous knockout mice that lacked the gene encoding Zdhhc8 (Zdhhc8-/- and Zdhhc8+/-), as well as their WT (Zdhhc8+/+) littermates11. We found that compared to neurons from WT mice (n = 12), the number of mushroom spines (but not other spine morphotypes or filopodia) in Zdhhc8+/- and Zdhhc8-/- neurons were reduced by 40% (n = 12, P < 0.0001) and 43(n = 12, P < 0.0001), respectively (Fig. 3a,b and Suppl. Fig. 1b)." suppl. M&M: "Primary neuronal culture and Transfection: Primary cultures were prepared from hippocampi dissected bilaterally from E17 embryos."

Annotated activities:
1. activity of Zdhhc8 [PMID 18836441]
   part of: regulation of postsynapse assembly (occurs in glutamatergic synapse (part of hippocampal formation)) [PMID 18836441]

Gene products: Zdhhc8